MIR362: innate immunity interactions
Curated in InnateDB. Organism: Homo sapiens.

MIR362 interacts with CYLD (transcriptional regulation; MIR362 rna, CYLD rna). enzymatic study, epithelial cell, embryonic kidney cell line, PMID 25909817